Pathway figure: Metabolomic landscape of rice heterosis highlights pathway biomarkers for predicting complex phenotypes
Paper: The metabolomic landscape of rice heterosis highlights pathway biomarkers for predicting complex phenotypes. Zhiwu Dan, et al. Plant Physiol. 2021 Oct;187(2):1011-1025. PMC8491067, F4

Caption: Metabolomic landscape of heterosis for six agronomic traits. The landscape of heterosis was created by the overlapping metabolic pathways between traits. All the significantly enriched pathways from amino acid metabolism were positively correlated with heterosis of grain weight, and all the pathways from carbohydrate metabolism were negatively correlated. Similarly, four of six significantly enriched pathways from amino acid metabolism displayed positive correlations with heterosis of seed setting rate, and one out of four pathways from carbohydrate metabolism displayed a negative correlation. Eight significantly enriched pathways for grain number (namely, zeatin biosynthesis, two pathways in amino acid metabolism, and five in carbohydrate metabolism) showed negative relationships, and the pentose phosphate pathway showed a positive correlation. Only one pathway was significantly enriched for tiller heterosis, and the metabolite levels of pentose and glucuronate interconversions were positively correlated with tiller heterosis. In contrast to the above-mentioned correlation patterns, five out of six significantly enriched pathways in amino acid metabolism showed negative correlations with heterosis of PH, and three out of four pathways in carbohydrate metabolism showed positive correlations. Pearson correlation analysis was performed based on the metabolite levels of the significantly enriched pathways, and a correlation was significant when the P <0.05. Positive and negative correlations are indicated in different colors. The metabolic pathways from different types are marked correspondingly. Purple and green arrows indicate high-BPH hybrids with high or low metabolite levels, respectively. Numbers in brackets represent percentages of regulated pathways from amino acid and carbohydrate metabolism.
